Reactions recorded in BMDB (Bos taurus)

DG(21:0/10:0/0:0) + Heptadecanoyl CoA => TG(21:0/10:0/17:0) + Coenzyme A; enzyme: diacylglycerol o-acyltransferase 1
DG(21:0/12:0/0:0) + Tridecanoyl-CoA => TG(21:0/12:0/13:0) + Coenzyme A; enzyme: diacylglycerol o-acyltransferase 1
DG(21:0/14:0/0:0) + Heptadecanoyl CoA => TG(21:0/14:0/17:0) + Coenzyme A; enzyme: diacylglycerol o-acyltransferase 1
DG(21:0/8:0/0:0) + Tridecanoyl-CoA => TG(21:0/8:0/13:0) + Coenzyme A; enzyme: diacylglycerol o-acyltransferase 1
DG(21:0/16:0/0:0) + Stearoyl-CoA => TG(21:0/16:0/18:0) + Coenzyme A; enzyme: diacylglycerol o-acyltransferase 1
DG(21:0/8:0/0:0) + Lauroyl-CoA => TG(21:0/8:0/12:0) + Coenzyme A; enzyme: diacylglycerol o-acyltransferase 1
DG(21:0/15:0/0:0) + Tridecanoyl-CoA => TG(21:0/15:0/13:0) + Coenzyme A; enzyme: diacylglycerol o-acyltransferase 1
DG(21:0/8:0/0:0) + Palmityl-CoA => TG(21:0/8:0/16:0) + Coenzyme A; enzyme: diacylglycerol o-acyltransferase 1
DG(21:0/12:0/0:0) + Lauroyl-CoA => TG(21:0/12:0/12:0) + Coenzyme A; enzyme: diacylglycerol o-acyltransferase 1
DG(21:0/8:0/0:0) + Docosanoyl-CoA => TG(21:0/8:0/22:0) + Coenzyme A; enzyme: diacylglycerol o-acyltransferase 1
DG(21:0/10:0/0:0) + Lauroyl-CoA => TG(21:0/10:0/12:0) + Coenzyme A; enzyme: diacylglycerol o-acyltransferase 1
DG(21:0/16:0/0:0) + Heptadecanoyl CoA => TG(21:0/16:0/17:0) + Coenzyme A; enzyme: diacylglycerol o-acyltransferase 1
DG(21:0/12:0/0:0) + Docosanoyl-CoA => TG(21:0/12:0/22:0) + Coenzyme A; enzyme: diacylglycerol o-acyltransferase 1
DG(21:0/10:0/0:0) + Docosanoyl-CoA => TG(21:0/10:0/22:0) + Coenzyme A; enzyme: diacylglycerol o-acyltransferase 1
DG(21:0/13:0/0:0) + Tridecanoyl-CoA => TG(21:0/13:0/13:0) + Coenzyme A; enzyme: diacylglycerol o-acyltransferase 1
DG(21:0/15:0/0:0) + Stearoyl-CoA => TG(21:0/15:0/18:0) + Coenzyme A; enzyme: diacylglycerol o-acyltransferase 1
DG(20:0/21:0/0:0) + Docosanoyl-CoA => TG(20:0/21:0/22:0) + Coenzyme A; enzyme: diacylglycerol o-acyltransferase 1
DG(21:0/17:0/0:0) + Lauroyl-CoA => TG(21:0/17:0/12:0) + Coenzyme A; enzyme: diacylglycerol o-acyltransferase 1
DG(21:0/8:0/0:0) + Stearoyl-CoA => TG(21:0/8:0/18:0) + Coenzyme A; enzyme: diacylglycerol o-acyltransferase 1
DG(21:0/13:0/0:0) + Palmityl-CoA => TG(21:0/13:0/16:0) + Coenzyme A; enzyme: diacylglycerol o-acyltransferase 1
DG(21:0/16:0/0:0) + Palmityl-CoA => TG(21:0/16:0/16:0) + Coenzyme A; enzyme: diacylglycerol o-acyltransferase 1
DG(21:0/12:0/0:0) + Palmityl-CoA => TG(21:0/12:0/16:0) + Coenzyme A; enzyme: diacylglycerol o-acyltransferase 1
DG(21:0/15:0/0:0) + Heptadecanoyl CoA => TG(21:0/15:0/17:0) + Coenzyme A; enzyme: diacylglycerol o-acyltransferase 1
DG(21:0/16:0/0:0) + Docosanoyl-CoA => TG(21:0/16:0/22:0) + Coenzyme A; enzyme: diacylglycerol o-acyltransferase 1
DG(21:0/14:0/0:0) + Stearoyl-CoA => TG(21:0/14:0/18:0) + Coenzyme A; enzyme: diacylglycerol o-acyltransferase 1
DG(21:0/12:0/0:0) + Stearoyl-CoA => TG(21:0/12:0/18:0) + Coenzyme A; enzyme: diacylglycerol o-acyltransferase 1
DG(21:0/13:0/0:0) + Docosanoyl-CoA => TG(21:0/13:0/22:0) + Coenzyme A; enzyme: diacylglycerol o-acyltransferase 1
DG(21:0/15:0/0:0) + Docosanoyl-CoA => TG(21:0/15:0/22:0) + Coenzyme A; enzyme: diacylglycerol o-acyltransferase 1
DG(21:0/17:0/0:0) + Heptadecanoyl CoA => TG(21:0/17:0/17:0) + Coenzyme A; enzyme: diacylglycerol o-acyltransferase 1
DG(21:0/22:0/0:0) + Stearoyl-CoA => TG(21:0/22:0/18:0) + Coenzyme A; enzyme: diacylglycerol o-acyltransferase 1
DG(21:0/22:0/0:0) + Heptadecanoyl CoA => TG(21:0/22:0/17:0) + Coenzyme A; enzyme: diacylglycerol o-acyltransferase 1
DG(21:0/18:0/0:0) + Heptadecanoyl CoA => TG(21:0/18:0/17:0) + Coenzyme A; enzyme: diacylglycerol o-acyltransferase 1
DG(21:0/18:0/0:0) + Stearoyl-CoA => TG(21:0/18:0/18:0) + Coenzyme A; enzyme: diacylglycerol o-acyltransferase 1
DG(21:0/22:0/0:0) + Docosanoyl-CoA => TG(21:0/22:0/22:0) + Coenzyme A; enzyme: diacylglycerol o-acyltransferase 1
DG(22:0/17:0/0:0) + Lauroyl-CoA => TG(22:0/17:0/12:0) + Coenzyme A; enzyme: diacylglycerol o-acyltransferase 1
DG(22:0/12:0/0:0) + Tridecanoyl-CoA => TG(22:0/12:0/13:0) + Coenzyme A; enzyme: diacylglycerol o-acyltransferase 1
DG(22:0/12:0/0:0) + Lauroyl-CoA => TG(22:0/12:0/12:0) + Coenzyme A; enzyme: diacylglycerol o-acyltransferase 1
DG(22:0/16:0/0:0) + Lauroyl-CoA => TG(22:0/16:0/12:0) + Coenzyme A; enzyme: diacylglycerol o-acyltransferase 1
DG(22:0/12:0/0:0) + Stearoyl-CoA => TG(22:0/12:0/18:0) + Coenzyme A; enzyme: diacylglycerol o-acyltransferase 1
DG(22:0/10:0/0:0) + Lauroyl-CoA => TG(22:0/10:0/12:0) + Coenzyme A; enzyme: diacylglycerol o-acyltransferase 1
DG(22:0/17:0/0:0) + Palmityl-CoA => TG(22:0/17:0/16:0) + Coenzyme A; enzyme: diacylglycerol o-acyltransferase 1
DG(22:0/13:0/0:0) + Stearoyl-CoA => TG(22:0/13:0/18:0) + Coenzyme A; enzyme: diacylglycerol o-acyltransferase 1
DG(22:0/18:0/0:0) + Heptadecanoyl CoA => TG(22:0/18:0/17:0) + Coenzyme A; enzyme: diacylglycerol o-acyltransferase 1
DG(22:0/13:0/0:0) + Heptadecanoyl CoA => TG(22:0/13:0/17:0) + Coenzyme A; enzyme: diacylglycerol o-acyltransferase 1
DG(22:0/14:0/0:0) + Tridecanoyl-CoA => TG(22:0/14:0/13:0) + Coenzyme A; enzyme: diacylglycerol o-acyltransferase 1
DG(22:0/10:0/0:0) + Tridecanoyl-CoA => TG(22:0/10:0/13:0) + Coenzyme A; enzyme: diacylglycerol o-acyltransferase 1
DG(22:0/8:0/0:0) + Palmityl-CoA => TG(22:0/8:0/16:0) + Coenzyme A; enzyme: diacylglycerol o-acyltransferase 1
DG(22:0/13:0/0:0) + Palmityl-CoA => TG(22:0/13:0/16:0) + Coenzyme A; enzyme: diacylglycerol o-acyltransferase 1
DG(22:0/17:0/0:0) + Heptadecanoyl CoA => TG(22:0/17:0/17:0) + Coenzyme A; enzyme: diacylglycerol o-acyltransferase 1
DG(22:0/22:0/0:0) + Tridecanoyl-CoA => TG(22:0/22:0/13:0) + Coenzyme A; enzyme: diacylglycerol o-acyltransferase 1
DG(22:0/22:0/0:0) + Lauroyl-CoA => TG(22:0/22:0/12:0) + Coenzyme A; enzyme: diacylglycerol o-acyltransferase 1
DG(22:0/13:0/0:0) + Tridecanoyl-CoA => TG(22:0/13:0/13:0) + Coenzyme A; enzyme: diacylglycerol o-acyltransferase 1
DG(22:0/22:0/0:0) + Heptadecanoyl CoA => TG(22:0/22:0/17:0) + Coenzyme A; enzyme: diacylglycerol o-acyltransferase 1
DG(8:0/19:0/0:0) + Lauroyl-CoA => TG(8:0/19:0/12:0) + Coenzyme A; enzyme: diacylglycerol o-acyltransferase 1
DG(10:0/18:0/0:0) + Stearoyl-CoA => TG(10:0/18:0/18:0) + Coenzyme A; enzyme: diacylglycerol o-acyltransferase 1
DG(8:0/12:0/0:0) + Palmityl-CoA => TG(8:0/12:0/16:0) + Coenzyme A; enzyme: diacylglycerol o-acyltransferase 1
DG(10:0/18:0/0:0) + Heptadecanoyl CoA => TG(10:0/18:0/17:0) + Coenzyme A; enzyme: diacylglycerol o-acyltransferase 1
DG(8:0/18:0/0:0) + Heptadecanoyl CoA => TG(8:0/18:0/17:0) + Coenzyme A; enzyme: diacylglycerol o-acyltransferase 1
DG(10:0/17:0/0:0) + Tridecanoyl-CoA => TG(10:0/17:0/13:0) + Coenzyme A; enzyme: diacylglycerol o-acyltransferase 1
DG(10:0/8:0/0:0) + Heptadecanoyl CoA => TG(10:0/8:0/17:0) + Coenzyme A; enzyme: diacylglycerol o-acyltransferase 1